# SLK (STE20 like kinase)

Organism: Homo sapiens
Source: PhosphoSitePlus regulatory sites

Modified sites with a known effect (5):
- T183 phosphorylation: VSAKNTRtIQRRDSF | domain Pkinase | function: molecular association, regulation; phosphorylation; enzymatic activity, induced | process: apoptosis, induced | protein binding: SLK (induced) | note: induces phosphorylation of JNK and p38, homodimerization induces kinase activity | PMID 22203681; 28475647
- S189 phosphorylation: RTIQRRDsFIGTPYW | domain Pkinase | function: molecular association, regulation; phosphorylation; enzymatic activity, induced | process: apoptosis, induced | protein binding: SLK (induced) | note: induces phosphorylation of JNK and p38, homodimerization induces kinase activity | PMID 22203681; 28475647
- T193 phosphorylation: RRDSFIGtPYWMAPE | domain Pkinase | function: enzymatic activity, induced | PMID 28475647
- S347 phosphorylation: SSDLSIAsSEEDKLS | function: enzymatic activity, inhibited | note: site is critical for v-src dependent modulation of SLK kinase activity | PMID 16837460
- S348 phosphorylation: SDLSIASsEEDKLSQ | function: enzymatic activity, inhibited | note: site is critical for v-src dependent modulation of SLK kinase activity | PMID 16837460

Protein type: EC 2.7.11.1; KINASE; Kinase, protein; Protein kinase, STE; Protein kinase, Ser/Thr (non-receptor)
UniProt: Q9H2G2
